Curated chemical-gene interactions, Comparative Toxicogenomics Database
Organism: Rattus norvegicus

Effects on cell and tissue processes:
- [Dimethoate co-treated with the compound] results in decreased 17-beta-hydroxysteroid dehydrogenase (NADP+) activity, in Testis, Leydig Cells (PMID 22476691)
- [the compound co-treated with Dimethoate] affects arachidonic acid metabolic process, in Testis, Leydig Cells, Mitochondria (PMID 22476691)
- [Dimethoate co-treated with the compound] results in decreased cholesterol biosynthetic process, in Testis, Leydig Cells, Mitochondria (PMID 22476691)
- [bisphenol A affects fatty acid metabolic process] which results in decreased abundance of the compound, in Testis (PMID 36835180)
- the compound results in increased lipid catabolic process, in Testis, Leydig Cells, Mitochondria (PMID 22476691)
- Dimethoate promotes the reaction [the compound results in increased lipid catabolic process], in Testis, Leydig Cells, Mitochondria (PMID 22476691)
- the compound results in decreased steroid delta-isomerase activity, in Testis, Leydig Cells (PMID 22476691)
- Dimethoate promotes the reaction [the compound results in decreased steroid delta-isomerase activity], in Testis, Leydig Cells (PMID 22476691)
- [ammonium 2,3,3,3-tetrafluoro-2-(heptafluoropropoxy)-propanoate affects steroid metabolic process] which results in decreased abundance of the compound, in Liver (PMID 38583503)
- the compound results in decreased testosterone biosynthetic process, in Testis, Leydig Cells (PMID 22476691)

Compound: adrenic acid (MeSH C011395)
